Relations of Homo sapiens LIN7C in Comparative Toxicogenomics Database, through Pathway Commons
Gene-to-gene relations here were derived automatically, often by joining two papers through a shared chemical. They need not mean that one gene acts on the other.

LIN7C has its state changed by OGA.
LIN7C is affected by Arsenic Trioxide [PMID 20458559]; Lactic Acid [PMID 30851411]; Resveratrol [PMID 23557933]; aflatoxin M1 [PMID 30928695]; all-trans-retinoic acid [PMID 33167477]; cisplatin [PMID 27594783]; cocaine [PMID 18000554]; coumestrol [PMID 19167446]; doxorubicin [PMID 29803840]; enzyme inhibitor [PMID 23301498]; hydrogen peroxide [PMID 20044591]; ivermectin [PMID 32959892]; nickel dichloride [PMID 17312168]; perfluorooctane-1-sulfonic acid [PMID 27153767]; sarin [PMID 19522546]; sodium arsenite [PMID 28589171]; sunitinib [PMID 31533062]; thimerosal [PMID 27188386]; valproic acid [PMID 29154799].